Synthesis pathway is shown for the Cy5-disaccharide-biotin FRET acceptor
Ultrasensitive detection and quantification of acidic disaccharides using capillary electrophoresis and quantum dot-based fluorescence resonance energy transfer. Yuqing Chang, et al. Anal Chem. ;85(19):10.1021/ac402242v. PMC3813904, F1
